PPARD
Type: protein
Organism: Homo sapiens
Identifier: Q03181
Protein name: Peroxisome proliferator-activated receptor delta

Curated causal relations that act on it:
- RXRA (Retinoic acid receptor RXR-alpha) up-regulates PPARD by binding.
  Evidence (PMID 11237216; Homo sapiens): Although the three ppar subtypes are closely related and bind to similar dna response elements as heterodimers with the 9-cis retinoic acid receptor rxr, each subserves a distinct physiology
- RXRB (Retinoic acid receptor RXR-beta) up-regulates PPARD by binding.
  Evidence (PMID 11237216; Homo sapiens): Although the three ppar subtypes are closely related and bind to similar dna response elements as heterodimers with the 9-cis retinoic acid receptor rxr, each subserves a distinct physiology
- mono(2-ethylhexyl) phthalate (chemical) up-regulates the activity of PPARD by chemical activation.
  Evidence (PMID 27551952; Chlorocebus aethiops, COS-1 cell): MEHP and MiNP exhibit potent activation of hCAR2 and hPXR with higher affinities for these receptors than for the hPPARs. The rank order potency for MEHP and MiNP was hCAR2 > hPXR > hPPARs.
  Evidence (PMID 19433246; Homo sapiens): Phthalates are true ligands of PPARs. Mono-ethyl-hexyl-phthalate (MEHP), a metabolite of the widespread plasticizer di-ethyl-hexyl-phthalate (DEHP), has been found in exposed organisms and interacts with all three PPARs. A thorough analysis of its interactions with PPARgamma identified MEHP as a selective PPARgamma modulator, and thus a possible contributor to the obesity epidemic.
- monoisononyl phthalate (chemical) up-regulates the activity of PPARD by chemical activation.
  Evidence (PMID 27551952; Chlorocebus aethiops, COS-1 cell): MEHP and MiNP exhibit potent activation of hCAR2 and hPXR with higher affinities for these receptors than for the hPPARs. The rank order potency for MEHP and MiNP was hCAR2 > hPXR > hPPARs.
- perfluorodecanoic acid (chemical) up-regulates the activity of PPARD by chemical activation.
  Evidence (PMID 31332417; in vitro): In the present study, we demonstrated PFASs bound to and activated human PPARb/d-LBD directly. The PPARb/d binding potency and transcriptional activity of PFASs were all related to the carbon chain length and the terminal functional group.
- perfluorododecanoic acid (chemical) up-regulates the activity of PPARD by chemical activation.
  Evidence (PMID 31332417; in vitro): In the present study, we demonstrated PFASs bound to and activated human PPARb/d-LBD directly. The PPARb/d binding potency and transcriptional activity of PFASs were all related to the carbon chain length and the terminal functional group.
- perfluorohexanesulfonic acid (chemical) up-regulates the activity of PPARD by chemical activation.
  Evidence (PMID 31332417; in vitro): In the present study, we demonstrated PFASs bound to and activated human PPARb/d-LBD directly. The PPARb/d binding potency and transcriptional activity of PFASs were all related to the carbon chain length and the terminal functional group.
- perfluorononanoic acid (chemical) up-regulates the activity of PPARD by chemical activation.
  Evidence (PMID 31332417; in vitro): In the present study, we demonstrated PFASs bound to and activated human PPARb/d-LBD directly. The PPARb/d binding potency and transcriptional activity of PFASs were all related to the carbon chain length and the terminal functional group.
- perfluorooctane-1-sulfonic acid (chemical) up-regulates the activity of PPARD by chemical activation.
  Evidence (PMID 31332417; in vitro): In the present study, we demonstrated PFASs bound to and activated human PPARb/d-LBD directly. The PPARb/d binding potency and transcriptional activity of PFASs were all related to the carbon chain length and the terminal functional group.
- 2,5-dichloro-N-(2-methyl-4-nitrophenyl)benzenesulfonamide (chemical) down-regulates the activity of PPARD by chemical inhibition.
  Evidence (PMID 27489280; Homo sapiens, HuH-7 cell): We performed reporter assays to examine the effect of NeoB on the transcriptional activity of specific nuclear hormone receptors, including PPARs, retinoic acid receptor (RAR), ER, and LXR, in uninfected Huh7-25 cells (Fig. 3A). NeoB did not have a significant effect [...] in contrast to the transcriptional repression by known antagonists as positive controls (GW6471, GSK0660, FH535, Ro41-5253, and 4-hydroxytamoxifen) (Fig. 3A)